Organism: Homo sapiens

Receptors in cell-cell communication lists:
- ITGA6 (Integrin alpha-6): listed by CellTalkDB, ConnectomeDB2025, EMBRACE (via LIANA), HPMR (via LIANA), LRdb, NicheNet v1, NicheNet v2, OmniPath ligrecextra, Ramilowski 2015, Raredon 2019, connectomeDB2020, iTALK; secreted ligand; literature supported; stimulation; Laminins; PMID 10842354, 10585296, 7699012, 7721947, 34188035, 11733063
- ITGB1 (Integrin beta-1): listed by CellTalkDB, ConnectomeDB2025, EMBRACE (via LIANA), HPMR (via LIANA), LRdb, NicheNet v1, NicheNet v2, OmniPath ligrecextra, Ramilowski 2015, Raredon 2019, connectomeDB2020, iTALK; secreted ligand; literature supported; stimulation; Laminins; PMID 10842354, 10585296, 11278916, 16413178, 9624186, 15677332, 34188035
- ITGA3 (Integrin alpha-3): listed by CellTalkDB, ConnectomeDB2025, EMBRACE (via LIANA), HPMR (via LIANA), LRdb, NicheNet v1, NicheNet v2, OmniPath ligrecextra, Ramilowski 2015, iTALK; putative; predicted; stimulation; PMID 32196115, 9624186, 15677332, 10842354
- ITGB4 (Integrin beta-4): listed by CellTalkDB, ConnectomeDB2025, EMBRACE (via LIANA), HPMR (via LIANA), LRdb, NicheNet v1, NicheNet v2, OmniPath ligrecextra, Ramilowski 2015, iTALK; putative; predicted; stimulation; PMID 32196115, 16413178, 7699012, 7721947, 10842354, 11733063
- ITGA1 (Integrin alpha-1): listed by CellTalkDB, EMBRACE (via LIANA), LIANA consensus, LRdb, NicheNet v1, NicheNet v2, OmniPath ligrecextra, Ramilowski 2015, iTALK; putative; predicted; stimulation; PMID 32196115
- ITGA7 (Integrin alpha-7): listed by CellTalkDB, ConnectomeDB2025, EMBRACE (via LIANA), LRdb, NicheNet v1, NicheNet v2, OmniPath ligrecextra, Ramilowski 2015, iTALK; putative; predicted; stimulation; PMID 32196115, 11278916, 16413178, 1839357
- ITGA2 (Integrin alpha-2): listed by CellTalkDB, EMBRACE (via LIANA), LRdb, NicheNet v1, NicheNet v2, OmniPath ligrecextra, Ramilowski 2015, iTALK; putative; predicted; stimulation; PMID 32196115
- ITGAV (Integrin alpha-V): listed by CellTalkDB, EMBRACE (via LIANA), LRdb, NicheNet v1, NicheNet v2, OmniPath ligrecextra, Ramilowski 2015, iTALK; putative; predicted; stimulation; PMID 32196115
- DAG1 (Dystroglycan 1): listed by CellChatDB (via LIANA), CellChatDB v2, ConnectomeDB2025, LIANA consensus, NicheNet v1, OmniPath ligrecextra; LAMININ signalling; ecm-receptor; KEGG: hsa04512; inferred from the human pair; predicted; stimulation; PMID 16709410, 7925941
- ITGA6+ITGB4: listed by CellChatDB (via LIANA), CellChatDB v2, Cellinker (via LIANA), LIANA consensus, OmniPath ligrecextra; LAMININ signalling; ecm-receptor; KEGG: hsa04512; PMID 10842354
- ITGA9+ITGB1: listed by CellChatDB (via LIANA), CellChatDB v2, Cellinker (via LIANA), LIANA consensus, OmniPath ligrecextra; LAMININ signalling; ecm-receptor; KEGG: hsa04512; PMID 10842354
- CD44 (CD44 antigen): listed by CellChatDB (via LIANA), CellChatDB v2, LIANA consensus, OmniPath ligrecextra; LAMININ signalling; ecm-receptor; KEGG: hsa04512; stimulation
- ITGA2+ITGB1: listed by CellChatDB (via LIANA), CellChatDB v2, LIANA consensus, OmniPath ligrecextra; LAMININ signalling; ecm-receptor; KEGG: hsa04512
- ITGA3+ITGB1: listed by CellChatDB (via LIANA), CellChatDB v2, LIANA consensus, OmniPath ligrecextra; LAMININ signalling; ecm-receptor; KEGG: hsa04512
- ITGA6+ITGB1: listed by CellChatDB (via LIANA), CellChatDB v2, LIANA consensus, OmniPath ligrecextra; LAMININ signalling; ecm-receptor; KEGG: hsa04512
- ITGA7+ITGB1: listed by CellChatDB (via LIANA), CellChatDB v2, LIANA consensus, OmniPath ligrecextra; LAMININ signalling; ecm-receptor; KEGG: hsa04512
- ITGAV+ITGB8: listed by CellChatDB (via LIANA), CellChatDB v2, LIANA consensus, OmniPath ligrecextra; LAMININ signalling; ecm-receptor; KEGG: hsa04512
- ITGB8 (Integrin beta-8): listed by ConnectomeDB2025, HPMR (via LIANA), NicheNet v2; inferred from the human pair; PMID 7542940
- SV2A (Synaptic vesicle glycoprotein 2A): listed by CellChatDB (via LIANA), CellChatDB v2, OmniPath ligrecextra; LAMININ signalling; ecm-receptor; KEGG: hsa04512; stimulation
- SV2B (Synaptic vesicle glycoprotein 2B): listed by CellChatDB (via LIANA), CellChatDB v2, OmniPath ligrecextra; LAMININ signalling; ecm-receptor; KEGG: hsa04512; stimulation
- SV2C (Synaptic vesicle glycoprotein 2C): listed by CellChatDB (via LIANA), CellChatDB v2, OmniPath ligrecextra; LAMININ signalling; ecm-receptor; KEGG: hsa04512; stimulation
- CD151 (CD151 antigen): listed by HPMR (via LIANA), NicheNet v2
- ITGA1+ITGB1: listed by CellChatDB (via LIANA), CellChatDB v2; LAMININ signalling; ecm-receptor; KEGG: hsa04512
- FAS (Tumor necrosis factor receptor superfamily member 6): listed by NicheNet v1; predicted
- ITGA9 (Integrin alpha-9): listed by NicheNet v2
- L1CAM (Neural cell adhesion molecule L1): listed by NicheNet v1; predicted
- MYLK2 (Myosin light chain kinase 2, skeletal/cardiac muscle): listed by NicheNet v1; predicted
- NTRK1 (High affinity nerve growth factor receptor): listed by NicheNet v1; predicted
- PTPRF (Receptor-type tyrosine-protein phosphatase F): listed by NicheNet v1; predicted
- SDC1 (Syndecan-1): listed by NicheNet v1; predicted
- SDC2 (Syndecan-2): listed by NicheNet v1; predicted

Ligand: LAMB1
Protein name: Laminin subunit beta-1